KLRK1 (Homo sapiens): relations recorded in Comparative Toxicogenomics Database
Pathway Commons computed the links between genes from records about chemicals. Many just mean that two genes share a chemical or a treatment in the cited papers.

KLRK1 has its expression controlled by ESR2 [PMID 19059307]; IL15; IL2; PPARA [PMID 19710929].
KLRK1 is affected by Arsenic [PMID 18414638]; Delta(9)-tetrahydrocannabinol [PMID 29691375]; Resveratrol [PMID 20082299, 23445485]; S-(1,2-dichlorovinyl)-L-cysteine [PMID 35811015]; benzo[a]pyrene [PMID 27901495]; bisphenol A [PMID 22576693, 25181051]; bortezomib [PMID 20977926]; cadmium sulfate [PMID 12064557, 14676411]; lipopolysaccharide [PMID 35811015]; mycophenolic acid [PMID 20736080]; nickel atom [PMID 25583101]; pirinixic acid [PMID 19710929]; raloxifene hydrochloride [PMID 19059307]; tamoxifen [PMID 19059307].